Pathway: protoporphyrin-IX biosynthesis
Organism: Mycobacterium marinum (strain ATCC BAA-535 / M)

Class: Porphyrin-containing compound metabolism

Sub-pathway: 5-aminolevulinate from L-glutamyl-tRNA(Glu)
Step 2 of 2: Glutamate-1-semialdehyde 2,1-aminomutase, gene hemL (MMAR_0870), UniProt B2HRL5, EC 5.4.3.8
  (S)-4-amino-5-oxopentanoate = 5-aminolevulinate [RHEA:14265]
  Cofactors: pyridoxal 5'-phosphate
  Location: Cytoplasm
  Evidence for the pathway: by sequence model

Sub-pathway: coproporphyrinogen-III from 5-aminolevulinate
Step 2 of 4: Porphobilinogen deaminase, gene hemC (MMAR_0843), UniProt B2HRJ2, EC 2.5.1.61
  4 porphobilinogen + H2O = hydroxymethylbilane + 4 NH4(+) [RHEA:13185]
  Cofactors: dipyrromethane
  Function: Tetrapolymerization of the monopyrrole PBG into the hydroxymethylbilane pre-uroporphyrinogen in several discrete steps.
  Evidence for the pathway: by sequence model
Step 4 of 4: Uroporphyrinogen decarboxylase, gene hemE (MMAR_2038), UniProt B2HM23, EC 4.1.1.37
  uroporphyrinogen III + 4 H(+) = coproporphyrinogen III + 4 CO2 [RHEA:19865]
  Location: Cytoplasm
  Function: Catalyzes the decarboxylation of four acetate groups of uroporphyrinogen-III to yield coproporphyrinogen-III.
  Evidence for the pathway: by sequence model
